Organism: Schizosaccharomyces pombe
Source: Gene Ontology annotations (PomBase)

Targets (49):
- tco1 (SPAC17G6.02c), RTA1-like protein: target of RNA polymerase II cis-regulatory region sequence-specific DNA binding, high-throughput direct assay, PMID 40015273
- SPOM_SPAC17G6.03 (SPAC17G6.03), phosphoprotein phosphatase: target of RNA polymerase II cis-regulatory region sequence-specific DNA binding, high-throughput direct assay, PMID 40015273
- SPOM_SPAC186.02C (SPAC186.02c), hydroxyacid dehydrogenase: target of RNA polymerase II cis-regulatory region sequence-specific DNA binding, high-throughput direct assay, PMID 40015273
- its3 (SPAC19G12.14), 1-phosphatidylinositol-4-phosphate 5-kinase: target of RNA polymerase II cis-regulatory region sequence-specific DNA binding, high-throughput direct assay, PMID 40015273
- rad15 (SPAC1D4.12), transcription factor TFIIH complex subunit Rad15: target of RNA polymerase II cis-regulatory region sequence-specific DNA binding, high-throughput direct assay, PMID 40015273
- rho1 (SPAC1F7.04), Rho family GTPase Rho1: target of RNA polymerase II cis-regulatory region sequence-specific DNA binding, high-throughput direct assay, PMID 40015273
- SPOM_SPAC212.07C (SPAC212.07c), pseudo: target of RNA polymerase II cis-regulatory region sequence-specific DNA binding, high-throughput direct assay, PMID 40015273
- SPOM_SPAC212.12 (SPAC212.12), GPI-anchored protein: target of RNA polymerase II cis-regulatory region sequence-specific DNA binding, high-throughput direct assay, PMID 40015273
- ime4 (SPAC22G7.07c), mRNA (2'-O-methyladenosine-N(6)-)-methyltransferase: target of RNA polymerase II cis-regulatory region sequence-specific DNA binding, high-throughput direct assay, PMID 40015273
- ppk8 (SPAC22G7.08), serine/threonine protein kinase Ppk8: target of RNA polymerase II cis-regulatory region sequence-specific DNA binding, high-throughput direct assay, PMID 40015273
- meu29 (SPAC25H1.05), protein meu29: target of RNA polymerase II cis-regulatory region sequence-specific DNA binding, high-throughput direct assay, PMID 40015273
- SPOM_SPAC5H10.04 (SPAC5H10.04), NADPH dehydrogenase: target of RNA polymerase II cis-regulatory region sequence-specific DNA binding, high-throughput direct assay, PMID 40015273
- SPOM_SPAC977.15 (SPAC977.15), dienelactone hydrolase family, implicated in cellular detoxification: target of RNA polymerase II cis-regulatory region sequence-specific DNA binding, high-throughput direct assay, PMID 40015273
- cbh1 (SPAC9E9.10c), CENP-B protein 1: target of RNA polymerase II cis-regulatory region sequence-specific DNA binding, high-throughput direct assay, PMID 40015273
- cmk1 (SPACUNK12.02c), calcium/calmodulin-dependent protein kinase Cmk1: target of RNA polymerase II cis-regulatory region sequence-specific DNA binding, high-throughput direct assay, PMID 40015273
- SPOM_SPAPB1A10.08 (SPAPB1A10.08), uncharacterized protein: target of RNA polymerase II cis-regulatory region sequence-specific DNA binding, high-throughput direct assay, PMID 40015273
- SPOM_SPAPB1A11.02 (SPAPB1A11.02), esterase/lipase: target of RNA polymerase II cis-regulatory region sequence-specific DNA binding, high-throughput direct assay, PMID 40015273
- SPOM_SPAPB1A11.03 (SPAPB1A11.03), L-lactate dehydrogenase (cytochrome): target of RNA polymerase II cis-regulatory region sequence-specific DNA binding, high-throughput direct assay, PMID 40015273
- SPOM_SPBC1348.12 (SPBC1348.12), DNA-binding transcription factor: target of RNA polymerase II cis-regulatory region sequence-specific DNA binding, high-throughput direct assay, PMID 40015273
- ypt1 (SPBC1703.10), GTPase Ypt1: target of RNA polymerase II cis-regulatory region sequence-specific DNA binding, high-throughput direct assay, PMID 40015273
- opa3 (SPBC1703.11), mitochondrial outer membrane lipid metabolism regulator Opa3: target of RNA polymerase II cis-regulatory region sequence-specific DNA binding, high-throughput direct assay, PMID 40015273
- abc3 (SPBC359.05), multi drug resistance-associated protein abc3: target of RNA polymerase II cis-regulatory region sequence-specific DNA binding, high-throughput direct assay, PMID 40015273
- SPOM_SPBC3H7.05C (SPBC3H7.05c), uncharacterized protein: target of RNA polymerase II cis-regulatory region sequence-specific DNA binding, high-throughput direct assay, PMID 40015273
- wis1 (SPBC409.07c), mitogen-activated protein kinase kinase Wis1: target of RNA polymerase II cis-regulatory region sequence-specific DNA binding, high-throughput direct assay, PMID 40015273
- prt1 (SPBC530.05), transcription factor: target of RNA polymerase II cis-regulatory region sequence-specific DNA binding, high-throughput direct assay, PMID 40015273
- fub2 (SPBP4G3.03), PI31 proteasome regulator family protein: target of RNA polymerase II cis-regulatory region sequence-specific DNA binding, high-throughput direct assay, PMID 40015273
- SPOM_SPBPB2B2.07C (SPBPB2B2.07c), uncharacterized protein: target of RNA polymerase II cis-regulatory region sequence-specific DNA binding, high-throughput direct assay, PMID 40015273
- grt1 (SPBPB8B6.04c), transcription factor Grt1: target of RNA polymerase II cis-regulatory region sequence-specific DNA binding, high-throughput direct assay, PMID 40015273
- bfr1 (SPCC18B5.01c), plasma membrane brefeldin A efflux transporter Bfr1: target of RNA polymerase II cis-regulatory region sequence-specific DNA binding, high-throughput direct assay, PMID 40015273
- pdr16 (SPCC23B6.04c), sec14 family protein: target of RNA polymerase II cis-regulatory region sequence-specific DNA binding, high-throughput direct assay, PMID 40015273
- btb1 (SPCC330.11), BTB/POZ family ubiquitin-type ligase substrate adaptor Btb1: target of RNA polymerase II cis-regulatory region sequence-specific DNA binding, high-throughput direct assay, PMID 40015273
- SPOM_SPCC584.16C (SPCC584.16c), uncharacterized protein: target of RNA polymerase II cis-regulatory region sequence-specific DNA binding, high-throughput direct assay, PMID 40015273
- pmd1 (SPCC663.03), leptomycin transmembrane transporter Pmd1: target of RNA polymerase II cis-regulatory region sequence-specific DNA binding, high-throughput direct assay, PMID 40015273
- SPOM_SPNCRNA.1202 (SPNCRNA.1202), ncRNA: target of RNA polymerase II cis-regulatory region sequence-specific DNA binding, high-throughput direct assay, PMID 40015273
- SPOM_SPNCRNA.1312 (SPNCRNA.1312), ncRNA: target of RNA polymerase II cis-regulatory region sequence-specific DNA binding, high-throughput direct assay, PMID 40015273
- SPOM_SPNCRNA.1471 (SPNCRNA.1471), ncRNA: target of RNA polymerase II cis-regulatory region sequence-specific DNA binding, high-throughput direct assay, PMID 40015273
- SPOM_SPNCRNA.1539 (SPNCRNA.1539), ncRNA: target of RNA polymerase II cis-regulatory region sequence-specific DNA binding, high-throughput direct assay, PMID 40015273
- SPOM_SPNCRNA.294 (SPNCRNA.294), ncRNA: target of RNA polymerase II cis-regulatory region sequence-specific DNA binding, high-throughput direct assay, PMID 40015273
- SPOM_SPNCRNA.446 (SPNCRNA.446), ncRNA: target of RNA polymerase II cis-regulatory region sequence-specific DNA binding, high-throughput direct assay, PMID 40015273
- SPOM_SPNCRNA.472 (SPNCRNA.472), ncRNA: target of RNA polymerase II cis-regulatory region sequence-specific DNA binding, high-throughput direct assay, PMID 40015273
- nc-tco1 (SPNCRNA.600), ncRNA: target of RNA polymerase II cis-regulatory region sequence-specific DNA binding, high-throughput direct assay, PMID 40015273
- SPOM_SPNCRNA.672 (SPNCRNA.672), ncRNA: target of RNA polymerase II cis-regulatory region sequence-specific DNA binding, high-throughput direct assay, PMID 40015273
- SPOM_SPNCRNA.767 (SPNCRNA.767), ncRNA: target of RNA polymerase II cis-regulatory region sequence-specific DNA binding, high-throughput direct assay, PMID 40015273
- SPOM_SPNCRNA.768 (SPNCRNA.768), ncRNA: target of RNA polymerase II cis-regulatory region sequence-specific DNA binding, high-throughput direct assay, PMID 40015273
- SPOM_SPNCRNA.79 (SPNCRNA.79), ncRNA: target of RNA polymerase II cis-regulatory region sequence-specific DNA binding, high-throughput direct assay, PMID 40015273
- SPOM_SPNCRNA.833 (SPNCRNA.833), ncRNA: target of RNA polymerase II cis-regulatory region sequence-specific DNA binding, high-throughput direct assay, PMID 40015273
- SPOM_SPNCRNA.868 (SPNCRNA.868), ncRNA: target of RNA polymerase II cis-regulatory region sequence-specific DNA binding, high-throughput direct assay, PMID 40015273
- SPOM_SPNCRNA.869 (SPNCRNA.869), ncRNA: target of RNA polymerase II cis-regulatory region sequence-specific DNA binding, high-throughput direct assay, PMID 40015273
- SPOM_SPNCRNA.96 (SPNCRNA.96), ncRNA: target of RNA polymerase II cis-regulatory region sequence-specific DNA binding, high-throughput direct assay, PMID 40015273

Regulon: SPAC3H8.08c regulon
Regulator gene: transcription factor
